MNXR167402: reaction in the MetaNetX namespace

Reaction: butanoyl-CoA (MNXM1104300) + 2-(9Z-octadecenoyl)-glycerol (MNXM12267) = 1-butanoyl-2-(9Z)-octadecenoyl-sn-glycerol (MNXM146797) + CoA (MNXM727276)
Mass and charge balanced.
Compounds:
- butanoyl-CoA (MNXM1104300; chebi:57371), C25H38N7O17P3S, charge -4, SMILES CCCC(=O)SCCNC(=O)CCNC(=O)[C@H](O)C(C)(C)COP(=O)([O-])OP(=O)([O-])OC[C@H]1O[C@@H](N2C=NC3=C2N=CN=C3N)[C@H](O)[C@@H]1OP(=O)([O-])[O-]
- 2-(9Z-octadecenoyl)-glycerol (MNXM12267; chebi:73990), C21H40O4, charge 0, SMILES CCCCCCCC/C=C\CCCCCCCC(=O)OC(CO)CO
- 1-butanoyl-2-(9Z)-octadecenoyl-sn-glycerol (MNXM146797; chebi:75443), C25H46O5, charge 0, SMILES CCCCCCCC/C=C\CCCCCCCC(=O)O[C@@H](CO)COC(=O)CCC
- CoA (MNXM727276; chebi:57287), C21H32N7O16P3S, charge -4, SMILES CC(C)(COP(=O)([O-])OP(=O)([O-])OC[C@H]1O[C@@H](N2C=NC3=C2N=CN=C3N)[C@H](O)[C@@H]1OP(=O)([O-])[O-])[C@@H](O)C(=O)NCCC(=O)NCCS

The same reaction in each source database:
- Rhea 38051: 2-(9Z-octadecenoyl)-glycerol + butanoyl-CoA = 1-butanoyl-2-(9Z)-octadecenoyl-sn-glycerol + CoA
- Rhea 77271: 2-(9Z-octadecenoyl)-glycerol + butanoyl-CoA = 1-butanoyl-2-(9Z-octadecenoyl)-glycerol + CoA
